Relations of Homo sapiens MECR in Recon X, through Pathway Commons
The pairs below are inferred automatically from reactions and complexes. Any citations are for those, not for the pair itself.

MECR catalyses a step that follows the step catalysed by ACAA1 [PMID 4452359, 6137188, 7567999, 7834997, 8962082, 11750882]; ACAA2 [PMID 4452359, 6137188, 7567999, 7834997, 8962082, 11750882]; ADH1A [PMID 4436331, 8460164, 9639574, 15845418, 16600197]; ADH1B [PMID 4436331, 8460164, 9639574, 15845418, 16600197]; ADH1C [PMID 4436331, 8460164, 9639574, 15845418, 16600197]; ADH4 [PMID 4436331, 8460164, 9639574, 15845418, 16600197]; ADH5 [PMID 4436331, 8460164, 9639574, 15845418, 16600197]; ADH6 [PMID 4436331, 8460164, 9639574, 15845418, 16600197]; ADH7 [PMID 4436331, 8460164, 9639574, 15845418, 16600197]; ALDH1B1 [PMID 4452359, 6137188, 7567999, 7834997, 8962082, 11750882]; ALDH2 [PMID 4452359, 6137188, 7567999, 7834997, 8962082, 11750882]; ALDH3A2 [PMID 4452359, 6137188, 7567999, 7834997, 8962082, 11750882]; ALDH7A1 [PMID 4452359, 6137188, 7567999, 7834997, 8962082, 11750882]; ALDH9A1 [PMID 4452359, 6137188, 7567999, 7834997, 8962082, 11750882]; CROT [PMID 6137188, 8962082]; DCK [PMID 170276, 216417, 2537226, 6189823, 6252205, 6285247 and 3 more]; ECHS1 [PMID 4452359, 6137188, 7567999, 7834997, 8962082, 11750882]; ENTPD1 [PMID 31912, 237878, 4380255, 8981046, 9621574, 9639574 and 4 more]; ENTPD2 [PMID 31912, 237878, 4380255, 8981046, 9621574, 9639574 and 4 more]; ENTPD3 [PMID 31912, 237878, 4380255, 8981046, 9621574, 9639574 and 4 more]; ENTPD8 [PMID 31912, 237878, 4380255, 8981046, 9621574, 9639574 and 4 more]; ESD [PMID 4436331, 8460164, 9639574, 15845418, 16600197]; FASN [PMID 4452359, 6137188, 7567999, 7834997, 8962082, 11750882 and 2 more]; GLYCTK [PMID 4452359, 4561013, 6137188, 7567999, 7834997, 8962082 and 2 more]; GPX2 [PMID 9639574, 15802613, 15845418, 16600197, 17015272, 17015273].
MECR catalyses a step that follows the step catalysed by GPX4 [PMID 9639574, 12427732, 15802613, 15845418, 16600197, 17015272 and 1 more]; GSR [PMID 31912, 237878, 4380255, 8981046, 9621574, 9639574 and 6 more]; GSS [PMID 9639574, 15845418, 16600197]; GSTK1 [PMID 8244977, 9380738, 9639574, 9705753, 9755286, 10409626 and 3 more]; GSTZ1 [PMID 8244977, 9380738, 9639574, 9705753, 9755286, 10409626 and 3 more]; HADH [PMID 4452359, 6137188, 7567999, 7834997, 8962082, 11750882]; HADHB [PMID 4452359, 6137188, 7567999, 7834997, 8962082, 11750882]; HAGH [PMID 8550579, 9639574, 15117945, 15845418, 16600197]; HSD17B10 [PMID 4452359, 6137188, 7567999, 7834997, 8962082, 11750882]; HSD17B4 [PMID 4452359, 6137188, 7567999, 7834997, 8962082, 11750882]; MGST1 [PMID 8244977, 9380738, 9639574, 9705753, 9755286, 10409626 and 3 more]; MYO5B [PMID 4452359, 6137188, 7567999, 7834997, 8962082, 11750882]; NME1 [PMID 1968061, 3511062, 9639574, 15845418, 16600197]; NME1-NME2 [PMID 1968061, 3511062, 9639574, 15845418, 16600197]; NME2 [PMID 1968061, 3511062, 9639574, 15845418, 16600197]; NME3 [PMID 1968061, 3511062, 9639574, 15845418, 16600197]; NME4 [PMID 1968061, 3511062, 9639574, 15845418, 16600197]; NME5 [PMID 1968061, 3511062, 9639574, 15845418, 16600197]; NME6 [PMID 1968061, 3511062, 9639574, 15845418, 16600197]; NME7 [PMID 1968061, 3511062, 9639574, 15845418, 16600197]; OLAH [PMID 4452359, 6137188, 7567999, 7834997, 8962082, 9159116 and 1 more]; PKLR [PMID 1968061, 3511062, 9639574, 15845418, 16600197]; PKM [PMID 1968061, 3511062, 9639574, 15845418, 16600197]; PRDX3 [PMID 9639574, 12427732, 15845418, 16600197]; SLC7A9 [PMID 9639574, 11076394, 11076396, 14579113, 15845418, 16600197].
MECR catalyses a step that follows the step catalysed by TUBA8 [PMID 4452359, 6137188, 7567999, 7834997, 8962082, 11750882].
MECR catalyses a step that precedes the step catalysed by ACAA1 [PMID 4452359, 6137188, 7567999, 7834997, 8962082, 11750882]; ACAA2 [PMID 4452359, 6137188, 7567999, 7834997, 8962082, 11750882]; ADH1A [PMID 4436331, 8460164, 9639574, 15845418, 16600197]; ADH1B [PMID 4436331, 8460164, 9639574, 15845418, 16600197]; ADH1C [PMID 4436331, 8460164, 9639574, 15845418, 16600197]; ADH4 [PMID 4436331, 8460164, 9639574, 15845418, 16600197]; ADH5 [PMID 4436331, 8460164, 9639574, 15845418, 16600197]; ADH6 [PMID 4436331, 8460164, 9639574, 15845418, 16600197]; ADH7 [PMID 4436331, 8460164, 9639574, 15845418, 16600197]; ALDH1B1 [PMID 4452359, 6137188, 7567999, 7834997, 8962082, 11750882]; ALDH2 [PMID 4452359, 6137188, 7567999, 7834997, 8962082, 11750882]; ALDH3A2 [PMID 4452359, 6137188, 7567999, 7834997, 8962082, 11750882]; ALDH7A1 [PMID 4452359, 6137188, 7567999, 7834997, 8962082, 11750882]; ALDH9A1 [PMID 4452359, 6137188, 7567999, 7834997, 8962082, 11750882]; CROT [PMID 6137188, 8962082]; ECHS1 [PMID 4452359, 6137188, 7567999, 7834997, 8962082, 11750882]; ENTPD1 [PMID 31912, 237878, 4380255, 8981046, 9621574, 9639574 and 4 more]; ENTPD2 [PMID 31912, 237878, 4380255, 8981046, 9621574, 9639574 and 4 more]; ENTPD3 [PMID 31912, 237878, 4380255, 8981046, 9621574, 9639574 and 4 more]; ENTPD8 [PMID 31912, 237878, 4380255, 8981046, 9621574, 9639574 and 4 more]; ESD [PMID 4436331, 8460164, 9639574, 15845418, 16600197]; FASN [PMID 4452359, 6137188, 7567999, 7834997, 8962082, 11750882 and 2 more]; GGT1 [PMID 9639574, 15469854, 15845418, 16600197]; GLO1 [PMID 7684374, 8449929, 9639574, 15845418, 16600197]; GLYCTK [PMID 220505, 4452359, 5671058, 6137188, 7567999, 7834997 and 2 more].
MECR catalyses a step that precedes the step catalysed by GPX2 [PMID 9639574, 15802613, 15845418, 16600197, 17015272, 17015273]; GPX4 [PMID 9639574, 12427732, 15802613, 15845418, 16600197, 17015272 and 1 more]; GSR [PMID 31912, 237878, 4380255, 8981046, 9621574, 9639574 and 4 more]; GSTK1 [PMID 8244977, 9380738, 9639574, 9705753, 9755286, 10409626 and 3 more]; GSTZ1 [PMID 8244977, 9380738, 9639574, 9705753, 9755286, 10409626 and 3 more]; HADH [PMID 4452359, 6137188, 7567999, 7834997, 8962082, 11750882]; HADHB [PMID 4452359, 6137188, 7567999, 7834997, 8962082, 11750882]; HSD17B10 [PMID 4452359, 6137188, 7567999, 7834997, 8962082, 11750882]; HSD17B4 [PMID 4452359, 6137188, 7567999, 7834997, 8962082, 11750882]; MGST1 [PMID 8244977, 9380738, 9639574, 9705753, 9755286, 10409626 and 3 more]; MYO5B [PMID 4452359, 6137188, 7567999, 7834997, 8962082, 11750882]; NME1 [PMID 1968061, 3511062, 9639574, 15845418, 16600197]; NME1-NME2 [PMID 1968061, 3511062, 9639574, 15845418, 16600197]; NME2 [PMID 1968061, 3511062, 9639574, 15845418, 16600197]; NME3 [PMID 1968061, 3511062, 9639574, 15845418, 16600197]; NME4 [PMID 1968061, 3511062, 9639574, 15845418, 16600197]; NME5 [PMID 1968061, 3511062, 9639574, 15845418, 16600197]; NME6 [PMID 1968061, 3511062, 9639574, 15845418, 16600197]; NME7 [PMID 1968061, 3511062, 9639574, 15845418, 16600197]; OLAH [PMID 4452359, 6137188, 7567999, 7834997, 8962082, 9159116 and 1 more]; PKLR [PMID 1968061, 3511062, 9639574, 15845418, 16600197]; PKM [PMID 1968061, 3511062, 9639574, 15845418, 16600197]; PRDX3 [PMID 9639574, 12427732, 15845418, 16600197]; SLC7A9 [PMID 9639574, 11076394, 11076396, 14579113, 15845418, 16600197]; TUBA8 [PMID 4452359, 6137188, 7567999, 7834997, 8962082, 11750882].
MECR controls consumption of 3-Oxotetradecanoyl-[acp] [PMID 4452359, 6137188, 7567999, 7834997, 8962082, 11750882]; Butyryl-[acp]; D-glycerate [PMID 216417, 2537226, 6252205, 16753811]; L-xylulose [PMID 13373783]; acetoacetyl-[acp] [PMID 4452359, 6137188, 7567999, 7834997, 8962082, 11750882]; carboxyacetyl-[acyl-carrier protein] [PMID 4452359, 6137188, 7567999, 7834997, 8962082, 11750882]; holo-[acyl-carrier protein] [PMID 4452359, 6137188, 7567999, 7834997, 8962082, 11750882]; xylitol [PMID 13373783].
MECR controls production of 3-Oxotetradecanoyl-[acp] [PMID 4452359, 6137188, 7567999, 7834997, 8962082, 11750882]; 3-phosphonato-D-glycerate(3-) [PMID 216417, 2537226, 6252205, 16753811]; Butyryl-[acp]; L-xylulose [PMID 13373783]; acetoacetyl-[acp] [PMID 4452359, 6137188, 7567999, 7834997, 8962082, 11750882]; carboxyacetyl-[acyl-carrier protein] [PMID 4452359, 6137188, 7567999, 7834997, 8962082, 11750882]; holo-[acyl-carrier protein] [PMID 4452359, 6137188, 7567999, 7834997, 8962082, 11750882]; xylitol [PMID 13373783].
MECR controls transport of the chemical glutathionate(1-) [PMID 9639574, 15845418, 16600197].